MNXR112801: L-methionine:methylselenopyruvate aminotransferase

Reaction: Methylselenopyruvate (MNXM19348) + L-methionine (MNXM738804) = H(+) (MNXM1) + Se-methyl-L-selenocysteine (MNXM2429) + 4-methylsulfanyl-2-oxobutanoate (MNXM276)
Mass and charge balanced.
EC numbers: 2.6.1.-

The same reaction in each source database:
- KEGG R09373 (L-methionine:methylselenopyruvate aminotransferase): Se-Methyl-L-selenocysteine + 4-Methylthio-2-oxobutanoic acid <=> Methylselenopyruvate + L-Methionine
- ModelSEED rxn16214 (L-methionine:methylselenopyruvate aminotransferase; R09373): 4-methylthio 2-oxobutyrate + Se-Methylselenocysteine = L-Methionine + Methylselenopyruvate
